MNXR200940: reaction in the MetaNetX namespace

Reaction: adenosine 3',5'-bisphosphate + H(+) + cholate 7-sulfate = 3'-phosphoadenylyl sulfate + cholate
Mass and charge balanced.
Compounds:
- adenosine 3',5'-bisphosphate (MNXM1103458; chebi:58343), C10H11N5O10P2, charge -4, SMILES NC1=NC=NC2=C1N=CN2[C@@H]1O[C@H](COP(=O)([O-])[O-])[C@@H](OP(=O)([O-])[O-])[C@H]1O
- H(+) (MNXM1; mnx:PROTON), H, charge 1, SMILES [H+]
- cholate 7-sulfate (MNXM39177; chebi:172392), C24H38O8S, charge -2, SMILES C[C@H](CCC(=O)[O-])[C@H]1CC[C@H]2[C@@H]3[C@H](OS(=O)(=O)[O-])C[C@@H]4C[C@H](O)CC[C@]4(C)[C@H]3C[C@H](O)[C@]12C
- 3'-phosphoadenylyl sulfate (MNXM1104555; chebi:58339), C10H11N5O13P2S, charge -4, SMILES NC1=NC=NC2=C1N=CN2[C@@H]1O[C@H](COP(=O)([O-])OS(=O)(=O)[O-])[C@@H](OP(=O)([O-])[O-])[C@H]1O
- cholate (MNXM1371683; chebi:29747), C24H39O5, charge -1, SMILES C[C@H](CCC(=O)[O-])[C@H]1CC[C@H]2[C@@H]3[C@H](O)C[C@@H]4C[C@H](O)CC[C@]4(C)[C@H]3C[C@H](O)[C@]12C

The same reaction in each source database:
- Rhea 67552: cholate + 3'-phosphoadenylyl sulfate = cholate 7-sulfate + adenosine 3',5'-bisphosphate + H(+)
